Pathway figure: Figure shows the electronic energy diagram relative to reactants (SS0) for the reaction implicit solvent, calculated at M06-2X/def2-SVP/PCM
Paper: Exploring the Mechanism
of Ammonium Dinitramide Synthesis
through DFT Calculations. Letícia M. S. V. Queiroz, et al. ACS Omega. 2025 Aug 30;10(36). PMC12444511, F5

Caption: The figure shows the electronic energy diagram relative to reactants (SS0) for the reaction implicit solvent, calculated at M06-2X/def2-SVP/PCM. The different pathways, originated from each of the SS1 found (C and D), are represented by different colors: in green is the C-pathway originated from SS1C, in dark blue is the pathway originated from SS1D, and in red is represented the DIM-pathway (dimerization pathway) obtained from the dimerization of SS1C. All the structures (SS or TS) are also labeled with a number corresponding to their position in the respective pathway and with a subscripted letter emphasizing the pathway; for example, SS4C is the fourth SS in the C-pathway. When a TS connects two different pathways, so it is labeled with both letters from both pathways; for example, TS2CD is a transition state (TS) that connects both the pathways C and D. The double cone represents possible conical intersection (CI)
